A KEGG ortholog group

The ortholog described above: Rho GTPase-activating protein 6/7
KEGG ortholog K28948
Symbol: ROPGAP6_7, PHGAP

[Genes in model organisms]
* Arabidopsis thaliana (thale cress): AT5G12150, AT5G19390
* Oryza sativa japonica (Japanese rice): 4344163, 9271710
